Curated chemical-gene interactions, Comparative Toxicogenomics Database
Organism: Danio rerio

The compound results in decreased expression of mRNA:
- actb1, anapc4, atm, atr, bub1bb, bub3, capn2a, capn2b, capn2l, ccna2, ccnb2, ccnb3, ccnd2a, ccne1, ccne2, ccng2, cdc23, cdc27, cdc45, cdc7, cdk1, cdk2, chek2, e2f2, e2f3, e2f4, eif2ak3, espl1, fosab, gadd45ba, gadd45bb, gtse1, itpr1a, itpr3, jun, mad2l1, nfkbiaa, nfkbiab, orc1, orc3, orc4, parp3, parp4, pcna, plk1, ppm1db, prkdc, pttg1, rb1, rbl2, cop1, siah1, smc1a, stag2a, tfdp1a, tfdp2, tnfsf10, tp53, traf2a, tuba1a, tuba5, tuba8l3, ywhabl (PMID 31621872)

The compound results in increased expression of mRNA:
- acacb, akt2, bhlhe41, cblb, cdkn1a, cdkn1bb, cry1a, cry1b, csnk1e, fasn, fbxo25, fbxo32, foxo1a, foxo3a, foxo3b, foxo4, g6pc1a.1, g6pc1a.2, gabarapa, gabarapb, gadd45aa, gys1, igf1ra, igf1rb, insra, insrb, irs2a, irs2b, mapk8b, mknk1, mknk2a, mknk2b, nr1d1, pck1, pck2, pde3b, per1a, per1b, per2, per3, phka2, phkg1a, phkg1b, pik3cb, pik3r1, pik3r3a, ppp1cb, ppp1r3ab, prmt1, ptpn1, raf1b, rorcb, rps6kb1a, s1pr1, setd7, sgk1, sgk2b, sgk3, shc2, sirt1, smad3a, socs2 (PMID 31621872)

Effects on cell and tissue processes:
- the compound affects regulation of locomotor rhythm, in Embryo, Nonmammalian (PMID 31621872)
- the compound affects triglyceride metabolic process, in Embryo, Nonmammalian (PMID 36935584)
- [the compound affects triglyceride metabolic process] which results in increased abundance of Triglycerides, in Embryo, Nonmammalian (PMID 36935584)

Compound: 2,4,5,2',4',5'-hexachlorobiphenyl (MeSH C014024)
